Increased, Second Messenger Production leads to Increased, Non-genomic signaling
Key event relationship 1308, AOP-Wiki
Upstream event: Increased, Second Messenger Production
Downstream event: Increased, Non-genomic signaling

Part of:
- Estrogen receptor activation leading to breast cancer (AOP 200)